A compound

Properties
  Formula: C10H14O3
  Exact mass: 182.0943
  Mol weight: 182.22

Reactions
  10-Carboxychrysanthemol + NAD+ <=> this compound + NADH + H+ (R13660)
  this compound + NAD+ + H2O <=> 10-Carboxychrysanthemic acid + NADH + H+ (R13661)
  this compound + NADP+ + H2O <=> 10-Carboxychrysanthemic acid + NADPH + H+ (R13662)

Pathways
  alpha-Linolenic acid metabolism (map00592)
  Biosynthesis of secondary metabolites (map01110)

The compound described above: 10-Carboxychrysanthemal
KEGG compound C23146
Also called: (1R,3R)-10-Carboxychrysanthemal

Cross-references
  PubChem: 528798996
